(3R)-hydroxytetradecanoyl-CoA = (2E)-tetradecenoyl-CoA + H2O
Rhea reaction RHEA:78643

Left side:
- (3R)-hydroxytetradecanoyl-CoA [(R)-3-hydroxytetradecanoyl-CoA(4−)]: CHEBI:74277; formula C35H58N7O18P3S, charge -4; SMILES CCCCCCCCCCC[C@@H](O)CC(=O)SCCNC(=O)CCNC(=O)[C@H](O)C(C)(C)COP(=O)([O-])OP(=O)([O-])OC[C@H]1O[C@@H](n2cnc3c(N)ncnc32)[C@H](O)[C@@H]1OP(=O)([O-])[O-]
Right side:
- (2E)-tetradecenoyl-CoA [trans-tetradec-2-enoyl-CoA(4−)]: CHEBI:61405; formula C35H56N7O17P3S, charge -4; SMILES CCCCCCCCCCC/C=C/C(=O)SCCNC(=O)CCNC(=O)[C@H](O)C(C)(C)COP(=O)([O-])OP(=O)([O-])OC[C@H]1O[C@@H](n2cnc3c(N)ncnc32)[C@H](O)[C@@H]1OP(=O)([O-])[O-]
- H2O [water]: CHEBI:15377; formula H2O, charge 0; SMILES O
Reaction SMILES (left to right): CCCCCCCCCCC[C@@H](O)CC(=O)SCCNC(=O)CCNC(=O)[C@H](O)C(C)(C)COP(=O)([O-])OP(=O)([O-])OC[C@H]1O[C@@H](N2C=NC3=C2N=CN=C3N)[C@H](O)[C@@H]1OP(=O)([O-])[O-]>>CCCCCCCCCCC/C=C/C(=O)SCCNC(=O)CCNC(=O)[C@H](O)C(C)(C)COP(=O)([O-])OP(=O)([O-])OC[C@H]1O[C@@H](N2C=NC3=C(N)N=CN=C32)[C@H](O)[C@@H]1OP(=O)([O-])[O-].[H]O[H]
Status: approved, chemically balanced.
Gene Ontology function: GO:0080023 (2E)-enoyl-CoA hydratase activity
Specific form of: a long-chain (3R)-hydroxyacyl-CoA = a long-chain (2E)-enoyl-CoA + H2O (RHEA:78931)

Enzymes curated in Swiss-Prot (3 proteins, 3 organisms):
- Homo sapiens (Human): HSD17B4, Peroxisomal multifunctional enzyme type 2 (P51659; physiological direction right-to-left; curator inference; PMID:15060085)
- Mus musculus (Mouse): Hsd17b4, Peroxisomal multifunctional enzyme type 2 (P51660; physiological direction right-to-left; by similarity)
- Rattus norvegicus (Rat): Hsd17b4, Peroxisomal multifunctional enzyme type 2 (P97852; physiological direction right-to-left; by similarity)
